Text mining of the figure suggests these Homo sapiens genes: JAK3, CEBPB, ARG1, NOS2

Caption: l-Arg enters MDSCs through a cationic amino acid transporter (CAT-2B) and is mainly metabolized by the inducible forms of NOS and ARG (i.e., NOS2 and ARG1, respectively) although the contribution of other isoforms cannot be ruled out. Depending on the balance between these enzymes, depletion of extracellular l-Arg concentration, NO release, and enhanced production of reactive oxygen and nitrogen species (for example, O2– and H2O2, and ONOO–, respectively) can ensue. T cells that are activated in the MDSC-conditioned environment stop proliferating and eventually die by apoptosis through pathways involving activation of general control nonderepressible 2 (GCN2) and soluble guanylate cyclase (sGC); tyrosine nitration and S-cysteine nitrosylation of various proteins; loss of CD3ζ; and interference with the IL-2R signaling pathway (reviewed in ref. ). cEBP-β, CCAAT enhancer–binding protein β; MSP, macrophage-stimulating protein.
Paper: Altered macrophage differentiation and immune dysfunction in tumor development. Antonio Sica, et al. J Clin Invest. 2007 May 1;117(5):1155-1166. PMC1857267, F2
Pathway figure: Altered macrophage differentiation and immune dysfunction in tumor development
